Relations of Homo sapiens GAS6 in Comparative Toxicogenomics Database, through Pathway Commons
Gene-to-gene relations here were derived automatically, often by joining two papers through a shared chemical. They need not mean that one gene acts on the other.

GAS6 has its expression controlled by AR [PMID 20048160]; INS [PMID 28628672]; NOG [PMID 27188386]; TGFB1 [PMID 30165855].
GAS6 has its state changed by AKR1C3 [PMID 19010312, 20048160]; CGB3 [PMID 8263139, 20048160]; CGB5 [PMID 8263139, 20048160]; CGB8 [PMID 8263139, 20048160]; CXCL8 [PMID 25435355, 28238931]; FSHB [PMID 8263139, 20048160]; HSPA1A [PMID 25435355, 31730894]; LHB [PMID 8263139, 20048160]; PRL [PMID 2943108, 20048160].
GAS6 is affected by (+)-taxifolin [PMID 17541156]; 17alpha-ethynylestradiol [PMID 17717130]; 17beta-estradiol [PMID 19429434, 19484750, 20660070, 23019147, 30165855, 32145629]; 17beta-hydroxy-5alpha-androstan-3-one [PMID 20048160]; 3-isobutyl-1-methyl-7H-xanthine [PMID 28628672]; 4-phenylbutyric acid [PMID 14583596]; BKM120 [PMID 36139627]; CGP 52608 [PMID 28238834]; Copper [PMID 24690739]; N-methyl-4-phenylpyridinium [PMID 24810058]; Nor-9-carboxy-delta9-THC [PMID 30521419]; Salinomycin [PMID 19682730]; T-2 toxin [PMID 31863870]; acrolein [PMID 32699268, 32845096]; actinomycin D [PMID 20048160]; aflatoxin B1 [PMID 30157460]; alpha-pinene [PMID 32699268]; benzo[a]pyrene [PMID 25435355, 30157460]; bisphenol F [PMID 28628672]; butan-1-ol [PMID 29432896]; butanal [PMID 26079696]; cobalt dichloride [PMID 19320972, 24386269]; colforsin daropate hydrochloride [PMID 15313392]; curcumin [PMID 21594647]; dexamethasone [PMID 28628672].
GAS6 is affected by diazinon [PMID 22964155]; disodium selenite [PMID 18175754]; disulfiram [PMID 24690739]; dorsomorphin [PMID 27188386]; ethanol [PMID 29432896]; flutamide [PMID 20048160]; folic acid [PMID 17320366]; fulvestrant [PMID 19429434]; genistein [PMID 12075121, 23019147]; indometacin [PMID 28628672]; levonorgestrel [PMID 17717130]; methylarsonous acid [PMID 24625837]; nickel sulfate [PMID 22714537]; ozone [PMID 32699268, 32845096]; phenobarbital [PMID 19159669]; phenylmercury acetate [PMID 26272509, 27188386]; phosphate [PMID 20048160]; potassium chromate [PMID 22714537]; progesterone [PMID 20660070]; raloxifene hydrochloride [PMID 19429434]; silicon dioxide [PMID 25895662]; sodium arsenite [PMID 22714537, 34032870]; sotorasib [PMID 36139627]; tamoxifen [PMID 19429434]; testosterone [PMID 20048160].
GAS6 is affected by trametinib [PMID 36139627]; valproic acid [PMID 23179753, 25979313, 29154799]; volatile organic compound [PMID 32699268]; warfarin [PMID 18495950, 26206560].
GAS6 is in a complex with AR; EP300; RORA.